Reactions and enzymes of one metabolic pathway
- 3-carboxy-cis,cis-muconate cycloisomerase (EC 5.5.1.2); Carboxy-cis,cis-muconate cyclase (EC 5.5.1.5): cis,cis-butadiene-1,2,4-tricarboxylate = 2-carboxy-2,5-dihydro-5-oxofuran-2-acetate
   note: natural substrates
   ids: KEGG R03307,R03308; MetaCyc 5.5.1.2-RXN,CARBOXY-CISCIS-MUCONATE-CYCLASE-RXN; SABIO-RK 3123; BRENDA BR260,BR263
- aminobutyraldehyde dehydrogenase (EC 1.2.1.19) [Homo sapiens ALDH1A1, ALDH9A1, ALDH2; Mus musculus Aldh1a1, Aldh9a1, Aldh2; Escherichia coli K-12 patD, puuC; Arabidopsis thaliana ALDH10A8, ALDH10A9]; succinate-semialdehyde dehydrogenase (NAD+) (EC 1.2.1.24) [Homo sapiens ALDH2, ALDH5A1; Mus musculus Aldh2, Aldh5a1; Escherichia coli K-12 puuC; Arabidopsis thaliana ALDH5F1]; benzaldehyde dehydrogenase (NAD+) (EC 1.2.1.28) [Homo sapiens ALDH1A1, ALDH1B1, ALDH3A1, ALDH3B1; Mus musculus Aldh1a1, Aldh1b1, Aldh3a1, Aldh3b1; Bacillus subtilis subsp. subtilis str. 168 yfmT]; aryl-aldehyde dehydrogenase (EC 1.2.1.29); aldehyde dehydrogenase (NAD+) (EC 1.2.1.3) [Homo sapiens ALDH1A1, ALDH1B1, ALDH3A2, ALDH3B2, ALDH7A1, ALDH9A1, ALDH2; Mus musculus Aldh1a1, Aldh1a7, Aldh1b1, Aldh3a2, Aldh3b2, Aldh3b3, Aldh7a1, Aldh9a1, Aldh2; Saccharomyces cerevisiae S288C ALD2, ALD3, HFD1; Arabidopsis thaliana ALDH22A1, ALDH2B4, ALDH2B7, ALDH2C4, ALDH3F1, ALDH3H1, ALDH3I1, ALDH7B4; Bacillus subtilis subsp. subtilis str. 168 ywdH, aldX, dhaS, aldY]; L-aminoadipate-semialdehyde dehydrogenase (EC 1.2.1.31) [Homo sapiens ALDH7A1; Mus musculus Aldh7a1; Saccharomyces cerevisiae S288C LYS2]; retinal dehydrogenase (EC 1.2.1.36) [Homo sapiens ALDH1A1, ALDH1A2, ALDH1A3, ALDH1B1, ALDH2; Mus musculus Aldh1a1, Aldh1a2, Aldh1a3, Aldh1b1, Aldh2]; long-chain-aldehyde dehydrogenase (EC 1.2.1.48) [Homo sapiens ALDH3B1, ALDH3B2; Mus musculus Aldh3b1, Aldh3b2]; aldehyde dehydrogenase [NAD(P)+] (EC 1.2.1.5) [Homo sapiens ALDH3A1, ALDH3B1; Mus musculus Aldh3a1, Aldh3b1; Saccharomyces cerevisiae S288C ALD4]; 4-hydroxybenzaldehyde dehydrogenase (NAD+) (EC 1.2.1.64) [Saccharomyces cerevisiae S288C HFD1]; salicylaldehyde dehydrogenase (EC 1.2.1.65); vanillin dehydrogenase (EC 1.2.1.67) [Bacillus subtilis subsp. subtilis str. 168 yfmT]; fluoroacetaldehyde dehydrogenase (EC 1.2.1.69); aldehyde ferredoxin oxidoreductase (EC 1.2.7.5); alcohol dehydrogenase (EC 1.1.1.1) [Homo sapiens ADH1A, ADH1B, ADH1C, ADH6, ADH7, ADH5; Mus musculus Adh1, Adh7, Adh5; Saccharomyces cerevisiae S288C ADH1, ADH2, ADH3, ADH4, ADH5, SFA1; Escherichia coli K-12 yiaY, adhE, adhP, eutG, frmA; Arabidopsis thaliana ADH1, At1g22430, At1g22440, At1g32780, At1g64710, At4g22110, At5g24760, At5g42250, ADH2]: an aromatic aldehyde + NAD+ + H2O = an aromatic acid + NADH + H+
   note: general reaction; natural substrates
   ids: KEGG R01419,R01486; MetaCyc ARYL-ALDEHYDE-DEHYDROGENASE-RXN,BENZALDEHYDE-DEHYDROGENASE-NAD+-RXN; SABIO-RK 1606; BRENDA BR29397,BR36777
- 4-carboxymuconolactone decarboxylase (EC 4.1.1.44): (R)-2-carboxy-2,5-dihydro-5-oxofuran-2-acetate = 4,5-dihydro-5-oxofuran-2-acetate + CO2
   note: natural substrates
   ids: KEGG R03470; MetaCyc 4-CARBOXYMUCONOLACTONE-DECARBOXYLASE-RXN; BRENDA BR3361,BS18492
- benzoate 1,2-dioxygenase (EC 1.14.12.10): benzoate + NADH + H+ + O2 = (1R,6S)-1,6-dihydroxycyclohexa-2,4-diene-1-carboxylate + NAD+
   note: BenA,BenB,BenC; natural substrates
   ids: KEGG R05621,R07188; MetaCyc BENZOATE-12-DIOXYGENASE-RXN; BRENDA BR37112,BS260922,BS398823
- toluene dioxygenase (EC 1.14.12.11): toluene + NADH + H+ + O2 = (1S,2R)-3-methylcyclohexa-3,5-diene-1,2-diol + NAD+
   note: natural substrates
   ids: KEGG R03559; MetaCyc TOLUENE-DIOXYGENASE-RXN; BRENDA BR40532
- toluene 4-monooxygenase (EC 1.14.13.236): toluene + NADH + H+ + O2 = 4-methylphenol + NAD+ + H2O
   note: natural substrates
   ids: KEGG R05666; MetaCyc TOLUENE-4-MONOOXYGENASE-RXN; BRENDA BR52031
-  (EC 1.14.13); toluene methyl-monooxygenase (EC 1.14.15.26): toluene + O2 + 2 reduced ferredoxin [iron-sulfur] cluster + 2 H+ = benzyl alcohol + 2 oxidized ferredoxin [iron-sulfur] cluster + H2O
   note: Oxidized ferredoxin is re-reduced by NADH (see R05875); natural substrates, generic, protein
   ids: KEGG R02550; MetaCyc TOLUENE-SIDE-CHAIN-MONOOXYGENASE-RXN; BRENDA BR52308
- toluene 2-monooxygenase (EC 1.14.13.243): toluene + NADH + H+ + O2 = 2-methylphenol + NAD+ + H2O
   note: natural substrates
   ids: KEGG R03560; MetaCyc TOLUENE-2-MONOOXYGENASE-RXN; BRENDA BR52669
- 3-oxoadipate CoA-transferase (EC 2.8.3.6): succinyl-CoA + 3-oxoadipate = succinate + 3-oxoadipyl-CoA
   note: natural substrates
   ids: KEGG R02990; MetaCyc 3-OXOADIPATE-COA-TRANSFERASE-RXN; SABIO-RK 2842; BRENDA BR48131
- 2-oxopent-4-enoate hydratase (EC 4.2.1.80) [Escherichia coli K-12 mhpD]: (S)-4-hydroxy-2-oxopentanoate = (2Z)-2-hydroxypenta-2,4-dienoate + H2O
   note: natural substrates
   ids: MetaCyc 2-OXOPENT-4-ENOATE-HYDRATASE-RXN; BRENDA BR48326
- 4-hydroxy-2-oxovalerate aldolase (EC 4.1.3.39) [Escherichia coli K-12 mhpE]; 4-hydroxy-2-oxohexanoate aldolase (EC 4.1.3.43): (S)-4-hydroxy-2-oxopentanoate = acetaldehyde + pyruvate
   note: natural substrates
   ids: MetaCyc MHPELY-RXN; BRENDA BR48692
- no enzyme assigned; 4-methylphenol dehydrogenase (hydroxylating) (EC 1.17.9.1): 4-methylphenol + 2 oxidized azurin + H2O = 4-hydroxybenzyl alcohol + 2 reduced azurin + 2 H+
   note: natural substrates, generic
   ids: MetaCyc RXN-16204; BRENDA BR52447
- 4-methylphenol dehydrogenase (hydroxylating) (EC 1.17.9.1); no enzyme assigned: 4-hydroxybenzyl alcohol + 2 oxidized azurin = 4-hydroxybenzaldehyde + 2 reduced azurin + 2 H+
   note: natural substrates, generic
   ids: MetaCyc RXN-16205; BRENDA BR52448
- 2-hydroxy-6-oxohepta-2,4-dienoate hydrolase (EC 3.7.1.25): (2Z,4E)-2-hydroxy-6-oxohepta-2,4-dienoate + H2O = (2Z)-2-hydroxypenta-2,4-dienoate + acetate
   note: natural substrates
   ids: MetaCyc 2-OH-6-OXOHEPTA-2-4-DIENOATE-HYDR-RXN; BRENDA BR52750
- 2-oxopent-4-enoate hydratase (EC 4.2.1.80) [Escherichia coli K-12 mhpD]: 4-hydroxy-2-oxopentanoate = 2-oxopent-4-enoate + H2O
   note: natural substrates
   ids: KEGG R02601; SABIO-RK 2507; BRENDA BS363305,BS378380
- 1,6-dihydroxycyclohexa-2,4-diene-1-carboxylate dehydrogenase (EC 1.3.1.25): (1R,6S)-1,6-dihydroxycyclohexa-2,4-diene-1-carboxylate + NAD+ = catechol + CO2 + NADH + H+
   note: BenD; natural substrates
   ids: KEGG R00813; MetaCyc 1.3.1.25-RXN; BRENDA BR48039,BS359444
- toluene 4-monooxygenase (EC 1.14.13.236); toluene 2-monooxygenase (EC 1.14.13.243); 2-hydroxybiphenyl 3-monooxygenase (EC 1.14.13.44); phenol 2-monooxygenase (NADPH) (EC 1.14.13.7): 2-methylphenol + NADH + H+ + O2 = 3-methylcatechol + NAD+ + H2O
   note: natural substrates
   ids: KEGG R03608; MetaCyc O-CRESOL-METHYLCATECHOL-RXN; BRENDA BR52670
- acetaldehyde dehydrogenase (acetylating) (EC 1.2.1.10) [Escherichia coli K-12 mhpF, adhE, eutE]; hexadecanal dehydrogenase (acylating) (EC 1.2.1.42); butanal dehydrogenase (EC 1.2.1.57); propanal dehydrogenase (CoA-propanoylating) (EC 1.2.1.87): acetaldehyde + CoA + NAD+ = acetyl-CoA + NADH + H+
   note: natural substrates
   ids: KEGG R00228; MetaCyc ACETALD-DEHYDROG-RXN; SABIO-RK 163; BRENDA BR36771
- aldehyde dehydrogenase (NADP+) (EC 1.2.1.4) [Saccharomyces cerevisiae S288C ALD5, ALD6; Escherichia coli K-12 aldB]; aldehyde dehydrogenase [NAD(P)+] (EC 1.2.1.5) [Homo sapiens ALDH3A1, ALDH3B1; Mus musculus Aldh3a1, Aldh3b1; Saccharomyces cerevisiae S288C ALD4]; vanillin dehydrogenase (EC 1.2.1.67) [Bacillus subtilis subsp. subtilis str. 168 yfmT]; benzaldehyde dehydrogenase (NADP+) (EC 1.2.1.7) [Homo sapiens ALDH3A1, ALDH3B1; Mus musculus Aldh3a1, Aldh3b1]; 4-hydroxybenzaldehyde dehydrogenase (NADP+) (EC 1.2.1.96): 4-hydroxybenzaldehyde + NADP+ + H2O = 4-hydroxybenzoate + NADPH + 2 H+
   note: natural substrates
   ids: KEGG R01294; MetaCyc HYDROXYBENZALDEHYDE-OXIDATION-NADP-RXN,RXN-13394; SABIO-RK 1509; BRENDA BR51337
- 3-carboxyethylcatechol 2,3-dioxygenase (EC 1.13.11.16) [Escherichia coli K-12 mhpB]; catechol 2,3-dioxygenase (EC 1.13.11.2) [Bacillus subtilis subsp. subtilis str. 168 catE]; chloridazon-catechol dioxygenase (EC 1.13.11.36); hydroxyquinol 1,2-dioxygenase (EC 1.13.11.37); biphenyl-2,3-diol 1,2-dioxygenase (EC 1.13.11.39): catechol + O2 = 2-hydroxymuconate-6-semialdehyde
   note: natural substrates
   ids: KEGG R00816; MetaCyc CATECHOL-23-DIOXYGENASE-RXN; SABIO-RK 1159; BRENDA BR40485
-  (EC 1.13.11); 3-carboxyethylcatechol 2,3-dioxygenase (EC 1.13.11.16) [Escherichia coli K-12 mhpB]; catechol 2,3-dioxygenase (EC 1.13.11.2) [Bacillus subtilis subsp. subtilis str. 168 catE]; biphenyl-2,3-diol 1,2-dioxygenase (EC 1.13.11.39); 1,2-dihydroxynaphthalene dioxygenase (EC 1.13.11.56): 3-methylcatechol + O2 = 2-hydroxy-6-oxohepta-2,4-dienoate
   note: natural substrates
   ids: KEGG R04089; MetaCyc CATECHOL-2-3-DIOXYGENASE-RXN; SABIO-RK 3817; BRENDA BS260802,BS422529
- 4-hydroxybenzoate 3-monooxygenase (EC 1.14.13.2); 4-hydroxybenzoate 3-monooxygenase [NAD(P)H] (EC 1.14.13.33): 4-hydroxybenzoate + NADPH + H+ + O2 = 3,4-dihydroxybenzoate + NADP+ + H2O
   note: NADH (ec 1.14.13.33, see R1296); natural substrates
   ids: KEGG R01298; MetaCyc 1.14.13.33-RXN,4-HYDROXYBENZOATE-3-MONOOXYGENASE-RXN; BRENDA BR36759
- aminomuconate-semialdehyde dehydrogenase (EC 1.2.1.32) [Homo sapiens ALDH8A1; Mus musculus Aldh8a1]; 2-hydroxymuconate-6-semialdehyde dehydrogenase (EC 1.2.1.85): 2-hydroxymuconate-6-semialdehyde + NAD+ + H2O = (2Z,4E)-2-hydroxyhexa-2,4-dienedioate + NADH + 2 H+
   note: natural substrates
   ids: KEGG R02762; MetaCyc RXN-8527; BRENDA BR50236,BS258087,BS370776
- 2-hydroxymuconate-6-semialdehyde hydrolase (EC 3.7.1.9): 2-hydroxymuconate-6-semialdehyde + H2O = formate + 2-oxopent-4-enoate
   note: natural substrates
   ids: KEGG R02604; BRENDA BR26140
- protocatechuate 3,4-dioxygenase (EC 1.13.11.3): 3,4-dihydroxybenzoate + O2 = 3-carboxy-cis,cis-muconate
   note: natural substrates
   ids: KEGG R01631; MetaCyc PROTOCATECHUATE-34-DIOXYGENASE-RXN; BRENDA BR40477
- 2-hydroxymuconate tautomerase (EC 5.3.2.6) [Bacillus subtilis subsp. subtilis str. 168 ywhB];  (EC 5.3.2.M1): (2Z,4E)-2-hydroxyhexa-2,4-dienedioate = (3E)-2-oxohex-3-enedioate
   note: |FRAME: CPD-13339| spontaneously converts to |FRAME: CPD-8742| in an aqueous solution, but the process is slow (about a 7-min half-life under the experimental conditions) |CITS: [9573204]|.; natural substrates
   ids: KEGG R03966; MetaCyc RXN-12354,RXN-8529; SABIO-RK 3703; BRENDA BR50210,BS419260,BS419261,BS419897
- 2-oxo-3-hexenedioate decarboxylase (EC 4.1.1.77): (3E)-2-oxohex-3-enedioate = 2-oxopent-4-enoate + CO2
   note: natural substrates
   ids: BRENDA BR338
Gene names in square brackets are Swiss-Prot proteins with that EC number.

Pathway: aerobic toluene degradation (BRENDA pathway; reactions matched in BKMS-react)